MNXR190722: ATP amine hydrolysis (spontaneous)

Reaction: ITP (MNXM1103428) + NH4(+) (MNXM729302) = H(+) (MNXM1) + ATP (MNXM3) + H2O (WATER)
Mass and charge balanced.
EC numbers: 3.5.4.17 (adenosine-phosphate deaminase); 3.5.4.18 (ATP deaminase)

The same reaction in each source database:
- BiGG ATPHs (ATP amine hydrolysis (spontaneous)): ITP C10H11N4O14P3 + Ammonium = ATP C10H12N5O13P3 + H+ + H2O H2O
- KEGG R00088 (ATP aminohydrolase): ATP + H2O <=> ITP + Ammonia
- MetaCyc ATP-DEAMINASE-RXN: ATP + H2O + H+ => ammonium + ITP
- Rhea 13037: ATP + H2O + H(+) = ITP + NH4(+)
- ModelSEED rxn00064 (ATP aminohydrolase; ATP amine hydrolysis (spontaneous); ATP deaminase; R00088; adenosine triphosphate deaminase): H2O + ATP + H+ = NH3 + ITP
- ModelSEED rxn29995 (ATP amine hydrolysis (spontaneous); ATP aminohydrolase; ATP deaminase; ATPHs; adenosine triphosphate deaminase): H2O + ATP + H+ = NH3 + ITP
